A KEGG ortholog group

[Functional classification]
KEGG Orthology (KO) > Brite Hierarchies > Protein families: signaling and cellular processes > Transporters
Transporters > Other transporters > Electrochemical potential-driven transporters

This ortholog is O-acetylserine/cysteine efflux transporter.
KEGG ortholog K15268
Symbol: eamA

[Genes in model organisms]
Escherichia coli K-12 MG1655: eamA
Pseudomonas aeruginosa PAO1: PA4779

[Cross-references]
COG: COG0697
TC: 2.A.7.3.2

[References]
Dassler T et al. Identification of a major facilitator protein from Escherichia coli involved in efflux of metabolites of the cysteine pathway. Mol Microbiol 36:1101-12 (2000) PMID:10844694
